Relations of Homo sapiens WBP1L in Comparative Toxicogenomics Database, through Pathway Commons
This database curates links between chemicals and genes. Its gene-to-gene pairs are inferred by rule, often only because both genes are linked to the same chemical, so the cited papers may not show a direct effect.

WBP1L is affected by 2,3,7,8-tetrachlorodibenzodioxine [PMID 20106945, 21632981]; 3-methylcholanthrene [PMID 20348232]; FR900359 [PMID 37730182]; Lactic Acid [PMID 30851411]; all-trans-retinoic acid [PMID 33167477]; benzo[a]pyrene [PMID 20106945, 27901495]; benzo[a]pyrene diol epoxide I [PMID 19150397]; bisphenol A [PMID 31601247]; caffeine [PMID 35688186]; calcitriol [PMID 21592394]; cyclosporin A [PMID 20106945]; fulvestrant [PMID 31601247]; lead(0) [PMID 28903495]; methylarsonous acid [PMID 18448484]; paracetamol [PMID 21420995, 33387578]; quercetin [PMID 21632981]; sodium arsenite [PMID 18448484]; testosterone [PMID 21592394]; valproic acid [PMID 23179753].
WBP1L is in a complex with AHR.